One subsystem of iJN1463, a genome-scale metabolic model of Pseudomonas putida KT2440: 13 reactions and 9 genes.

- Trans-Aconitate <-> Cis-Aconitate in the cytosol. Aconitate isomerase (spontaneous) (EC 5.3.3.7), no gene assigned.
- Trans-Aconitate + S-Adenosyl-L-methionine -> E-3-carboxy-2-pentenedioate 6-methyl ester + S-Adenosyl-L-homocysteine in the cytosol. Trans-aconitate methyltransferase (EC 2.1.1.144), encoded by tam.
- Glycerol 2-phosphate + H2O -> Glycerol + Phosphate in the cytosol. Glycerol-2-phosphate phosphatase (EC 3.1.3.19), encoded by suhB.
- H+ + Hydroxypyruvate + NADPH -> (R)-Glycerate + NADP+ in the cytosol. Hydroxypyruvate reductase (NADPH) (EC 1.1.1.79, 1.1.1.81), encoded by ttuD.
- D-Mannose <-> D-Glucose in the cytosol. Manose epimerase, encoded by yihS.
- Propanoyl-CoA + Succinate -> Propionate (n-C3:0) + Succinyl-CoA in the cytosol. Propanoyl-CoA: succinate CoA-transferase (EC 2.8.3.1), encoded by scpC.
- H+ + L-Lactaldehyde + NADPH <-> 1,3-Propanediol + NADP+ in the cytosol. 1,3-propanediol dehydrogenase, encoded by yqhD.
- 2-hydroxyethyldisulfide + 2 Reduced glutathione -> Oxidized glutathione + 2 Mercaptoethanol in the cytosol. 2-hydroxyethyldisulfide reductase, encoded by yghU.
- Acetaldehyde + H2O + NADP+ -> Acetate + 2 H+ + NADPH in the cytosol. Aldehyde dehydrogenase (acetaldehyde, NADP) (EC 1.2.1.4, 1.2.1.-, 1.2.1.5), encoded by yqhD.
- H2O + NADP+ + Propanal -> 2 H+ + NADPH + Propionate (n-C3:0) in the cytosol. Aldehyde dehydrogenase (propanal, NADP), encoded by yqhD.
- Curcumin + H+ + NADPH -> Dihydrocurcumin + NADP+ in the cytosol. NADPH-dependent curcumin reductase, encoded by curA.
- Dihydrocurcumin + H+ + NADPH -> NADP+ + Tetrahydrocurcumin in the cytosol. NADPH-dependent dihydrocurcumin reductase, encoded by curA.
- H2O + Ring 1,2-epoxyphenylacetyl-CoA -> CoA + Ring 1 2 epoxyphenylacetate in the cytosol. Ring 1 2 epoxyphenylacetyl CoA thioesterase, encoded by paaY.

Subsystem: Alternate Carbon